# PFKFB4
Organism: Homo sapiens

Complexes listed under this subunit:
- 6-phosphofructo-2-kinase/fructose-2,6-biphosphatase 4 complex: PFKFB4 [ComplexPortal; PMID 15581487, 14755292]